MNXR164306: alpha-dystroglycan beta1,4-xylosyltransferase

Reaction: UDP (MNXM1102128) + H(+) (MNXM1) + a 3-O-[beta-Xyl-(1->4)-(Rbo5P)2-3-betaGalNAc-(1->3)-betaGlucNAc-(1->4)-(P6)-O-alphaMan]-Ser/Thr-[protein] (MNXM744078) = UDP-alpha-D-xylose (MNXM1363954) + a 3-O-[Rib-ol-P-Rib-ol-P-3-beta-D-GalNAc-(1->3)-beta-D-GlcNAc-(1->4)-O-6-P-alpha-D-Man]-Ser/Thr-[protein] (MNXM744037)
Mass and charge balanced.
Compounds:
- UDP (MNXM1102128; chebi:58223), C9H11N2O12P2, charge -3, SMILES O=C1C=CN([C@@H]2O[C@H](COP(=O)([O-])OP(=O)([O-])[O-])[C@@H](O)[C@H]2O)C(=O)N1
- H(+) (MNXM1; mnx:PROTON), H, charge 1, SMILES [H+]
- a 3-O-[beta-Xyl-(1->4)-(Rbo5P)2-3-betaGalNAc-(1->3)-betaGlucNAc-(1->4)-(P6)-O-alphaMan]-Ser/Thr-[protein] (MNXM744078; metacycM:Xyl-Rbo5P-Rbo5P-GalNAc-GlucNAc-Man6P-R), C40H67N3O38P3*3, charge -4, SMILES [*]N[C@H](C([*])=O)[C@H]([*])O[C@H]1O[C@H](COP(=O)([O-])[O-])[C@@H](O[C@@H]2O[C@H](CO)[C@@H](O)[C@H](O[C@@H]3O[C@H](CO)[C@H](O)[C@H](OP(=O)([O-])OC[C@@H](O)[C@@H](O)[C@@H](O)COP(=O)([O-])OC[C@@H](O[C@@H]4OC[C@@H](O)[C@H](O)[C@H]4O)[C@@H](O)[C@@H](O)CO)[C@H]3NC(C)=O)[C@H]2NC(C)=O)[C@H](O)[C@@H]1O
- UDP-alpha-D-xylose (MNXM1363954; chebi:57632), C14H20N2O16P2, charge -2, SMILES O=C1C=CN([C@@H]2O[C@H](COP(=O)([O-])OP(=O)([O-])O[C@H]3OC[C@@H](O)[C@H](O)[C@H]3O)[C@@H](O)[C@H]2O)C(=O)N1
- a 3-O-[Rib-ol-P-Rib-ol-P-3-beta-D-GalNAc-(1->3)-beta-D-GlcNAc-(1->4)-O-6-P-alpha-D-Man]-Ser/Thr-[protein] (MNXM744037; metacycM:Rbo5P-Rbo5P-GalNAc-GlucNAc-Man6P-R), C35H59N3O34P3*3, charge -4, SMILES [*]N[C@H](C([*])=O)[C@H]([*])O[C@H]1O[C@H](COP(=O)([O-])[O-])[C@@H](O[C@@H]2O[C@H](CO)[C@@H](O)[C@H](O[C@@H]3O[C@H](CO)[C@H](O)[C@H](OP(=O)([O-])OC[C@@H](O)[C@@H](O)[C@@H](O)COP(=O)([O-])OC[C@@H](O)[C@@H](O)[C@@H](O)CO)[C@H]3NC(C)=O)[C@H]2NC(C)=O)[C@H](O)[C@@H]1O
EC numbers: 2.4.2.61 (alpha-dystroglycan beta1,4-xylosyltransferase)

The same reaction in each source database:
- MetaCyc RXN-19402: UDP-alpha-D-xylose + a 3-O-[Rib-ol-P-Rib-ol-P-3-beta-D-GalNAc-(1->3)-beta-D-GlcNAc-(1->4)-O-6-P-alpha-D-Man]-Ser/Thr-[protein] => UDP + a 3-O-[beta-Xyl-(1->4)-(Rbo5P)2-3-betaGalNAc-(1->3)-betaGlucNAc-(1->4)-(P6)-O-alphaMan]-Ser/Thr-[protein] + H+
